bis(2-ethylhexyl) 2,3,4,5-tetrabromophthalate
Phalacrocorax auritus, Comparative Toxicogenomics Database, MeSH C576262

Bis(2-ethylhexyl) 2,3,4,5-tetrabromophthalate results in increased expression of mRNA:
- ALAS1, CYP1A4, LSS (PMID 30133003)

Bis(2-ethylhexyl) 2,3,4,5-tetrabromophthalate results in decreased expression of mRNA:
- LIPC (PMID 30133003)
